rot-2'-enonate (cpd25723) in ModelSEED biochemistry

formula C23H24O6, charge 0, mass 396.0; SMILES COc1cc2c(cc1OC)[C@@H]1C(=O)c3ccc(O)c(CC=C(C)C)c3O[C@@H]1CO2; InChIKey GBVCHRDRVDOMQV-RTWAWAEBSA-N

Synonyms: rot-2'-enonic acid

MetaCyc CPD-9534

Consumed in:
- rot-2'-enonate => 2 H+ + Deguelin (rxn21494)
- rot-2'-enonate => 9-Demethylmunduserone (rxn25335)
- rot-2'-enonate => 4'-hydroxy-rot-2'-enonate (rxn25336)
- rot-2'-enonate => 5'-hydroxy-rot-2'-enonate (rxn25337)
- rot-2'-enonate => 2 H+ + Rotenone (rxn25338)
- H+ + Acceptor + rot-2'-enonate <=> Rotenone + Donor-H2 (rxn43668)
- H+ + Acceptor + rot-2'-enonate <=> Deguelin + Donor-H2 (rxn46253)